SMAD7-SMURF2 complex

Organism: Homo sapiens

Subunits:
Mothers against decapentaplegic homolog 7 (SMAD7, UniProt O15105). Antagonist of signaling by TGF-beta (transforming growth factor) type 1 receptor superfamily members; has been shown to inhibit TGF-beta (Transforming growth factor) and activin signaling by associating with their receptors thus preventing SMAD2 access. Functions as an adapter to recruit SMURF2 to the TGF-beta receptor complex. Also acts by recruiting the PPP1R15A-PP1 complex to TGFBR1, which promotes its dephosphorylation. Positively regulates PDPK1 kinase activity by stimulating its dissociation from the 14-3-3 protein YWHAQ which acts as a negative regulator (By similarity).
E3 ubiquitin-protein ligase SMURF2 (SMURF2, UniProt Q9HAU4), EC 6.3.2.-. E3 ubiquitin-protein ligase which accepts ubiquitin from an E2 ubiquitin-conjugating enzyme in the form of a thioester and then directly transfers the ubiquitin to targeted substrates. Interacts with SMAD1 and SMAD7 in order to trigger their ubiquitination and proteasome-dependent degradation. In addition, interaction with SMAD7 activates autocatalytic degradation, which is prevented by interaction with SCYE1. Forms a stable complex with the TGF-beta receptor-mediated phosphorylated SMAD2 and SMAD3. In this way, SMAD2 may recruit substrates, such as SNON, for ubiquitin-mediated degradation. Enhances the inhibitory activity of SMAD7 and reduces the transcriptional activity of SMAD2. Coexpression of SMURF2 with SMAD1 results in considerable decrease in steady-state level of SMAD1 protein and a smaller decrease of SMAD2 level